# The Unconventional Endocytosis (UncEndo) Family (TC 9.C.17)

Transporter Classification Database family. Class 9: Incompletely Characterized Transport Systems; subclass 9.C: Functionally characterized transporters lacking identified sequences.

The Unconventional Endocytosis (UncEndo) Family Endocytosis mediates the uptake of extracellular proteins, micronutrients and transmembrane cell surface proteins. Many viruses, toxins and bacteria hijack endocytosis to infect cells. The canonical pathway is clathrin-mediated endocytosis (CME) and is active in all eukaryotic cells to support critical house-keeping functions. Unconventional mechanisms of endocytosis internalize specific cargoes and support various cellular functions. These clathrin-independent endocytic (CIE) routes use distinct mechanisms: acute signaling-induced membrane remodeling that drives macropinocytosis, activity-dependent bulk endocytosis (ADBE), massive endocytosis (MEND) and EGFR non-clathrin endocytosis (EGFR-NCE) (Renard and Boucrot 2021). Cargo capture and local membrane deformation by cytosolic proteins is used by fast endophilin-mediated endocytosis (FEME), IL-2Rbeta endocytosis and ultrafast endocytosis at synapses. Finally, the formation of endocytic pits by clustering of extracellular lipids or cargoes according to the Glycolipid-Lectin (GL-Lect) hypothesis mediates the uptake of SV40 virus, Shiga and cholera toxins, and galectin-clustered receptors by the CLIC/GEEC and the endophilin-A3-mediated CIE (Renard and Boucrot 2021).